Organism: Homo sapiens

Ligands in cell-cell communication lists:
VEGFC (Vascular endothelial growth factor C): listed by CellTalkDB, EMBRACE (via LIANA), LIANA consensus, LRdb, OmniPath ligrecextra, Ramilowski 2015, iTALK; putative; growth factor; PMID 32196115
FGF2 (Fibroblast growth factor 2): listed by ConnectomeDB2025; PMID 23264596
PDGFB (Platelet-derived growth factor subunit B): listed by NicheNet v1; predicted
VEGFA (Vascular endothelial growth factor A, long form): listed by NicheNet v1; predicted

Receptor: LYVE1
Protein name: Lymphatic vessel endothelial hyaluronic acid receptor 1